TESK1 (testis-specific kinase 1)
Signalling relations curated in SPIKE. Organism: Homo sapiens.

- Interacts with: SPRY4 (Y2H) [PMID 17145710]; YWHAB (IP) [PMID 16189514]